RHEA:77003: (4S)-4-hydroxy-L-arginine = L-enduracididine + H2O

Left side:
- (4S)-4-hydroxy-L-arginine [(4S)-4-hydroxy-L-argininium]: CHEBI:195526; formula C6H15N4O3, charge 1; SMILES NC(=[NH2+])NC[C@@H](O)C[C@H]([NH3+])C(=O)[O-]
Right side:
- L-enduracididine [L-enduracididine(1+)]: CHEBI:73936; formula C6H13N4O2, charge 1; SMILES [NH2+]=C1NC[C@@H](C[C@H]([NH3+])C(=O)[O-])N1
- H2O [water]: CHEBI:15377; formula H2O, charge 0; SMILES O
Reaction SMILES (left to right): NC(=[NH2+])NC[C@@H](O)C[C@H]([NH3+])C(=O)[O-]>>[H][C@@]1(C[C@H]([NH3+])C(=O)[O-])CNC(=[NH2+])N1.[H]O[H]
Status: approved, chemically balanced.

Literature: PMID:37497377
